Non-genomic estrogen mediated mechanisms of VSM contraction
Estrogenic Compounds, Estrogen Receptors and Vascular Cell Signaling in the Aging Blood Vessels. Dia A. Smiley, et al. Curr Med Chem. ;16(15):1863-1887. PMC2852629, Fig. 8

Non-genomic estrogen mediated mechanisms of VSM contraction. Agonists activate specific VSM receptors and stimulates PLC, and increases the production of IP3 and diacylglycerol (DAG). IP3 stimulates Ca2+ release from the sarcoplasmic reticulum (SR). Agonists also stimulate Ca2+ entry through Ca2+ channels. Ca2+ binds CAM, activates myosin light chain (MLC) kinase, causes MLC phosphorylation, and initiates VSM contraction. DAG causes activation of PKC, and PKC then phosphorylates calponin (CaP) and/or activate a protein kinase cascade involving Raf, MAPK kinase (MEK), and MAPK, leading to phosphorylation of caldesmon (CaD) and an increase in the myofilament force sensitivity to Ca2+. Estrogen binds to plasma membrane ER, leading to inhibition of agonist-activated mechanisms of VSM contraction. Possible nongenomic effects of estrogen include activation of K+ channels, leading to membrane hyperpolarization, inhibition of Ca2+ entry through Ca2+ channels, and thereby inhibition of Ca2+-dependent MLC phosphorylation and VSM contraction. Estrogen may also inhibit PKC and/or the MAPK pathway through activation of plasma membrane ERs and thereby further inhibit VSM contraction. Estrogen-induced NO release from the endothelium activates guanylate cyclase in VSM leading to increased cGMP and stimulation of cGMP-dependent protein kinase (PKG). PKG decreases [Ca2+]i by stimulating Ca2+ extrusion pumps in the plasma membrane and Ca2+ uptake pumps in SR and/or decrease the sensitivity of the contractile myofilaments to [Ca2+]i and thereby promote VSM relaxation. Estrogen also induces the release of PGI2 from the endothelium to activate the PGI2-cAMP pathway, or EDHF to activate Ca2+-activated K+ channels and to cause hyperpolarization and relaxation of VSM.
